Organism: Saccharomyces cerevisiae S288C
EC: 2.4.1.260

Function:
Adds the eighth mannose residue in an alpha-1,6 linkage onto the dolichol-PP-oligosaccharide precursor (dolichol-PP-Man(7)GlcNAc(2)) required for protein glycosylation.

Reactions catalysed:
(Mannosyl)7-(N-acetylglucosaminyl)2-diphosphodolichol + dolichyl β-D-mannosyl phosphate 	 => (Mannosyl)8-(N-acetylglucosaminyl)2-diphosphodolichol + Dolichol phosphate + Hydrogen Ion

Enzyme or complex: Dol-P-Man:Man(7)GlcNAc(2)-PP-Dol alpha-1,6-mannosyltransferase (ALG12, UniProt P53730)